Dikicioglu2018 - Genome-scale metabolic model of Saccharomyces cerevisiae including comprehensive iron metabolism network (BioModels MODEL1709260000): Biosynthesis of unsaturated fatty acids
Organism: Saccharomyces cerevisiae S288C
2 reactions and 1 gene.
The model assigns no subsystems; reactions are grouped by the KEGG pathway of their KEGG reaction, so a group may be only a fragment of its pathway.

1. peroxisomal acyl-CoA thioesterase
   H2O + palmitoyl-CoA → CoA + H+ + palmitate  (peroxisome)
   Genes: TES1 [YJR019C]
   Evidence: PMID 10092594

2. peroxisomal acyl-CoA thioesterase
   H2O + stearoyl-CoA → CoA + H+ + stearate  (peroxisome)
   Genes: TES1 [YJR019C]
   Evidence: PMID 10092594